EC 3.5.4.12, dCMP deaminase (SABIO-RK enzyme)
Other names: dCMP aminohydrolase; deoxycytidylate deaminase; deoxy-CMP-deaminase; deoxycytidylate aminohydrolase; deoxycytidine monophosphate deaminase; deoxycytidine-5'-phosphate deaminase; deoxycytidine-5'-monophosphate aminohydrolase
Class: Hydrolases > Acting on carbon-nitrogen bonds, other than peptide bonds > In cyclic amidines

Reactions measured:
- H2O + dCMP <-> NH3 + dUMP